Pathway: pentose phosphate pathway
Organism: Marinomonas sp. (strain MWYL1)

Class: Carbohydrate degradation

Sub-pathway: D-ribose 5-phosphate from D-ribulose 5-phosphate (non-oxidative stage)
Step 1 of 1: Ribose-5-phosphate isomerase A, gene rpiA (Mmwyl1_4136), UniProt A6W2V3, EC 5.3.1.6
  aldehydo-D-ribose 5-phosphate = D-ribulose 5-phosphate [RHEA:14657]
  Evidence for the pathway: by sequence model

Sub-pathway: D-glyceraldehyde 3-phosphate and beta-D-fructose 6-phosphate from D-ribose 5-phosphate and D-xylulose 5-phosphate (non-oxidative stage)
Step 2 of 3: Transaldolase, gene tal (Mmwyl1_2514), UniProt A6VYA4, EC 2.2.1.2
  D-sedoheptulose 7-phosphate + D-glyceraldehyde 3-phosphate = D-erythrose 4-phosphate + beta-D-fructose 6-phosphate [RHEA:17053]
  Location: Cytoplasm
  Function: Transaldolase involved in the non-oxidative phase in the pentose phosphate pathway. Catalyzes the reversible conversion of sedoheptulose-7-phosphate and D-glyceraldehyde 3-phosphate into erythrose-4-phosphate and beta-D-fructose 6-phosphate. Transaldolase is important for the balance of metabolites in the pentose-phosphate pathway.
  Evidence for the pathway: by sequence model
